Ortholog: interleukin 21
KEGG ortholog K05434
Symbol: IL21

Pathways:
* Cytokine-cytokine receptor interaction (map04060)
* JAK-STAT signaling pathway (map04630)
* Th17 cell differentiation (map04659)
* Inflammatory bowel disease (map05321)

Diseases:
* Common variable immunodeficiency (H00088)
* Type 1 diabetes mellitus (H00408)

Functional classification:
* KEGG Orthology (KO) > Brite Hierarchies > Protein families: signaling and cellular processes > Cytokines and neuropeptides
* Cytokines and neuropeptides > Cytokines > Interleukins

Genes in model organisms:
* Homo sapiens (human): IL21
* Mus musculus (house mouse): Il21
* Rattus norvegicus (rat): Il21
* Danio rerio (zebrafish): il21

Cross-references:
* GO: 0001531

References:
* Parrish-Novak J et al. Interleukin 21 and its receptor are involved in NK cell expansion and regulation of lymphocyte function. Nature 408:57-63 (2000) doi:10.1038/35040504
